Organism: Homo sapiens
Source: DIANA-TarBase

Experimentally supported targets (178):
ACVR1, AGO2, AKAP13, ALDOA, AMPD3, ANKRD44, AP3B1, ARFGEF1, ARHGAP35, ARL6IP1, ASPH, ATG4B, ATP8A1, ATXN10, B2M, BNIP2, BTBD3, BTRC, C1GALT1, CALR, CAST, CCDC28A, CCND2, CCNI, CDKN1A,
CDKN1B, CENPP, CHMP3, CLN6, CNOT4, CNTN4, COQ9, CREB1, CTSA, CYTH3, CYYR1, DAG1, DCAF16, DCP1A, DENND1B, DLGAP1, DNAJC3, DOCK6, DSTYK, DUSP5, DYNC2H1, DYRK1B, ELL, ELMOD2, ELOA,
EPS15, FAM13B, FAM168B, FARSB, FLNA, FXR1, FZD6, GMFB, GNAI1, HCCS, HCFC2, HMGB1, HNRNPM, HSPH1, IARS1, IFI30, IFT172, IL6ST, IPO5, ITGB8, ITPK1, KAT14, KCNC1, KCNMA1, KDM3B,
KIF2C, KLF4, LDLR, LEMD2, LGALS8, LIPA, LPP, LRPPRC, LRRC8B, MAP3K9, MARCHF7, MARCKS, MAST4, MED14, MEGF8, MLLT10, MLYCD, MOB1A, MOK, MRPS30, MRPS7, MT-ND2, NAP1L2, NCEH1, NFKB1,
NFYA, NPTN, NR1D2, NRP1, NSMF, NUP155, OPA1, PAPSS1, PAPSS2, PDE4DIP, PDK4, PGAP4, PHAX, PHIP, PHKA1, PICALM, PLAGL1, PNPLA2, PPIF, PPM1A, PPP1R12B, PRELID3B, PREPL, PRNP, RAB6A,
RAD50, RC3H1, RELCH, RIPK4, RMDN3, RNF103, RNF125, RNPEPL1, SAMD12, SAMD15, SARAF, SBF2, SEC23A, SEC31A, SLC16A9, SLC7A5, SLK, SMAP1, SNRK, SNX25, SNX7, SPIRE1, SSH2, STX11, STX6,
SUCO, SUPT20H, SYVN1, SZRD1, TBL1XR1, TCTN1, TET2, TLR7, TMEM170A, TMEM214, TMEM9B, TRAF4, TTBK2, UBE2D3, UBR4, UVRAG, VPS37A, WBP1L, XRN1, YES1, YTHDF3, YWHAB, ZBTB35, ZBTB8A, ZDHHC17,
ZFYVE26, ZNF239, ZNF460

microRNA: hsa-miR-148b-3p
